Curated chemical-gene interactions, Comparative Toxicogenomics Database
Organism: Rattus norvegicus

The compound results in increased activity of protein:
- Gpt (PMID 25959454)

Effects on cell and tissue processes:
- the compound results in increased L-aspartate:2-oxoglutarate aminotransferase activity, in Plasma (PMID 25959454)

Compound: carbitol (MeSH C010111)
